XV638
KEGG compound C06488
Also called: [4R-(4alpha,5alpha,6beta,7beta)]-3,3'-[[Tetrahydro-5,6-dihydroxy-2-oxo-4,7-bis(phenylmethyl)-1H-1,3-diazepine-1,3(2H)-diyl]bis(methylene)]bis[N-2-thiazolylbenzamide]

## Properties
  Formula: C41H38N6O5S2
  Exact mass: 758.2345
  Mol weight: 758.9076

## Cross-references
  PubChem: 8719
  ChEBI: 10050
  NIKKAJI: J955.109C
